Reaction: H+ + NADPH + 2,6-Dichloroindophenol <-> NADP+ + Reduced 2,6-dichlorophenolindophenol (SABIO-RK)

Arabidopsis thaliana: NADPH---hemoprotein reductase (EC 1.6.2.4), ATR1 (Q9SB48). Source: Differential redox and electron-transfer properties of purified yeast, plant and human NADPH-cytochrome P-450 reductases highly modulate cytochrome P-450 activities (PMID 9990323).
  - H+ + 2,6-Dichloroindophenol + NADPH => Reduced 2,6-dichlorophenolindophenol + NADP+; cofactor Riboflavin-5-phosphate, FAD; recombinant; 25 °C; kcat/Km(2,6-Dichloroindophenol) 5.8e+06 ± 1e+06 M^-1 s^-1, kcat 19 ± 2 s^-1, concentration(NADPH) 0.00014 M
Arabidopsis thaliana: NADPH---hemoprotein reductase (EC 1.6.2.4), ATR2 (Q9SUM3). Source: Differential redox and electron-transfer properties of purified yeast, plant and human NADPH-cytochrome P-450 reductases highly modulate cytochrome P-450 activities (PMID 9990323).
  - H+ + NADPH + 2,6-Dichloroindophenol => Reduced 2,6-dichlorophenolindophenol + NADP+; cofactor Riboflavin-5-phosphate, FAD; recombinant; 25 °C; concentration(NADPH) 0.00014 M, kcat/Km(2,6-Dichloroindophenol) 3.8e+05 ± 4e+04 M^-1 s^-1, kcat 8 ± 1 s^-1
Bacillus subtilis: Oxidoreductases (EC 1), yfkO (O34475). Source: Purification and characterization of ferredoxin-NADP+ reductase encoded by Bacillus subtilis yumC (PMID 15252706).
  - 2,6-Dichloroindophenol + H+ + NADPH => NADP+ + Reduced 2,6-dichlorophenolindophenol; cofactor Riboflavin-5-phosphate; pH 7, 24 °C; Km(NADPH) 0.00018 ± 3e-05 M, kcat 190 ± 10 s^-1, concentration(2,6-Dichloroindophenol) 0.0001 M, concentration(NADPH) 1e-05 to 0.001 M, concentration(unknown compound) 4e-09 M
Bacillus subtilis: ferredoxin---NADP+ reductase (EC 1.18.1.2), yumC (O05268). Source: Purification and characterization of ferredoxin-NADP+ reductase encoded by Bacillus subtilis yumC (PMID 15252706).
  - NADPH + H+ + 2,6-Dichloroindophenol => Reduced 2,6-dichlorophenolindophenol + NADP+; cofactor FAD; pH 7, 24 °C; concentration(unknown compound) 1.12e-08 M, concentration(NADPH) 0 to 0.0001 M, kcat 22.7 ± 0.6 s^-1, Km(NADPH) 5.7e-07 ± 8e-08 M, concentration(2,6-Dichloroindophenol) 0.0001 M
Candida tropicalis: NADPH---hemoprotein reductase (EC 1.6.2.4), NCP1 (P37201). Source: NADPH-cytochrome c reductase of Candida tropicalis grown on alkane (PMID 107026).
  - 2,6-Dichloroindophenol + NADPH + H+ => NADP+ + Reduced 2,6-dichlorophenolindophenol; rate law Michaelis-Menten; pH 7.8, 30 °C; concentration(unknown compound) 0.0015 mg/ml, concentration(NADPH) 0.0003 M, Km(2,6-Dichloroindophenol) 7.7e-05 M, concentration(2,6-Dichloroindophenol) 1e-05 to 0.0001 M, Vmax 0.001667 mol s^-1 g^-1
  - 2,6-Dichloroindophenol + NADPH + H+ => NADP+ + Reduced 2,6-dichlorophenolindophenol; rate law Michaelis-Menten; pH 7.8, 30 °C; Km(2,6-Dichloroindophenol) 5.5e-05 M, concentration(NADPH) 0.0003 M, concentration(unknown compound) 0.0015 mg/ml, concentration(2,6-Dichloroindophenol) 1e-05 to 0.0001 M
Homo sapiens: NADPH---hemoprotein reductase (EC 1.6.2.4), POR (P16435). Source: Differential redox and electron-transfer properties of purified yeast, plant and human NADPH-cytochrome P-450 reductases highly modulate cytochrome P-450 activities (PMID 9990323).
  - NADPH + H+ + 2,6-Dichloroindophenol => Reduced 2,6-dichlorophenolindophenol + NADP+; cofactor FAD, Riboflavin-5-phosphate; recombinant; 25 °C; kcat/Km(2,6-Dichloroindophenol) 3.6e+06 ± 3e+05 M^-1 s^-1, concentration(NADPH) 0.00014 M, kcat 22 ± 2 s^-1
Pisum sativum: ferredoxin---NADP+ reductase (EC 1.18.1.2), PETH (P10933). Source: Reduction of the pea ferredoxin-NADP(H) reductase catalytic efficiency by the structuring of a carboxyl-terminal artificial metal binding site (PMID 17105208).
  - NADPH + 2,6-Dichloroindophenol + H+ => Reduced 2,6-dichlorophenolindophenol + NADP+; cofactor FAD; recombinant; pH 8, 30 °C; Km(NADPH) 1.2e-06 ± 1e-07 M, concentration(2,6-Dichloroindophenol) 3.3e-05 M, kcat/Km(NADPH) 6.17e+07 M^-1 s^-1, concentration(unknown compound) 2e-08 M, kcat 74.1 ± 5.9 s^-1
  - H+ + NADPH + 2,6-Dichloroindophenol => NADP+ + Reduced 2,6-dichlorophenolindophenol; cofactor FAD
  - 2,6-Dichloroindophenol + H+ + NADPH => NADP+ + Reduced 2,6-dichlorophenolindophenol; inhibited by Zn2+; cofactor FAD
Plasmodium falciparum: ferredoxin---NADP+ reductase (EC 1.18.1.2), FNR (C6KT68). Source: Plasmodium falciparum ferredoxin-NADP+ reductase His286 plays a dual role in NADP(H) binding and catalysis (PMID 19736991).
  - H+ + 2,6-Dichloroindophenol + NADPH => Reduced 2,6-dichlorophenolindophenol + NADP+; recombinant; pH 8.2, 25 °C; Km(NADPH) 7.1e-05 ± 4e-06 M, kcat 110 ± 3 s^-1, kcat/Km(NADPH) 1.5e+06 ± 1e+05 M^-1 s^-1
  - NADPH + H+ + 2,6-Dichloroindophenol => Reduced 2,6-dichlorophenolindophenol + NADP+
  - H+ + NADPH + 2,6-Dichloroindophenol => NADP+ + Reduced 2,6-dichlorophenolindophenol
  - NADPH + 2,6-Dichloroindophenol + H+ => NADP+ + Reduced 2,6-dichlorophenolindophenol
  - NADPH + 2,6-Dichloroindophenol + H+ => NADP+ + Reduced 2,6-dichlorophenolindophenol; inhibited by Adenosine 2'-phosphate; rate law Competitive inhibition; recombinant; pH 8.2, 25 °C; Ki(Adenosine 2'-phosphate) 2.4e-05 ± 2e-06 M, concentration(2,6-Dichloroindophenol) 2e-05 M
  - NADPH + 2,6-Dichloroindophenol + H+ => NADP+ + Reduced 2,6-dichlorophenolindophenol; inhibited by Adenosine 2'-phosphate
  - 2,6-Dichloroindophenol + NADPH + H+ => NADP+ + Reduced 2,6-dichlorophenolindophenol; inhibited by Adenosine 2'-phosphate
  - H+ + 2,6-Dichloroindophenol + NADPH => Reduced 2,6-dichlorophenolindophenol + NADP+; inhibited by Adenosine 2'-phosphate
  - 2,6-Dichloroindophenol + H+ + NADPH => NADP+ + Reduced 2,6-dichlorophenolindophenol
Saccharomyces cerevisiae: NADPH---hemoprotein reductase (EC 1.6.2.4), NCP1 (P16603). Source: Differential redox and electron-transfer properties of purified yeast, plant and human NADPH-cytochrome P-450 reductases highly modulate cytochrome P-450 activities (PMID 9990323).
  - H+ + NADPH + 2,6-Dichloroindophenol => Reduced 2,6-dichlorophenolindophenol + NADP+; cofactor Riboflavin-5-phosphate, FAD; recombinant; 25 °C; kcat/Km(2,6-Dichloroindophenol) 1.4e+06 ± 1e+05 M^-1 s^-1, kcat 8.8 ± 1 s^-1, concentration(NADPH) 0.00014 M
Spinacia oleracea: ferredoxin---NADP+ reductase (EC 1.18.1.2), PETH (P00455), PETF (P00221). Source: Heparin inhibition of ferredoxin-NADP reductase in chloroplast thylakoid membranes (PMID 3970521).
  - H+ + NADPH + 2,6-Dichloroindophenol => Reduced 2,6-dichlorophenolindophenol + NADP+; inhibited by Heparin; rate law Competitive inhibition; pH 7.5; concentration(2,6-Dichloroindophenol) 6.6e-05 M, Km(NADPH) 6.3e-06 M, concentration(Heparin) 0 to 5e-07 M, concentration(NADPH) 0.002 to 0.02 M, Ki(Heparin) 5e-09 M
Zea mays: ferredoxin---NADP+ reductase (EC 1.18.1.2), Q41736. Source: Differential interaction of maize root ferredoxin:NADP(+) oxidoreductase with photosynthetic and non-photosynthetic ferredoxin isoproteins (PMID 10889253).
  - H+ + NADPH + 2,6-Dichloroindophenol => Reduced 2,6-dichlorophenolindophenol + NADP+; tissue root; recombinant; pH 7.5, 25 °C; concentration(unknown compound) 1e-07 M, kcat/Km(NADPH) 7.1e+07 ± 1e+06 M^-1 s^-1, Km(NADPH) 3.9e-07 ± 1e-08 M, concentration(2,6-Dichloroindophenol) 0.00055 M, kcat 28 ± 1 s^-1
Zea mays: ferredoxin---NADP+ reductase (EC 1.18.1.2), L-FNRI (Q9SLP6). Source: Differential interaction of maize root ferredoxin:NADP(+) oxidoreductase with photosynthetic and non-photosynthetic ferredoxin isoproteins (PMID 10889253).
  - H+ + 2,6-Dichloroindophenol + NADPH => NADP+ + Reduced 2,6-dichlorophenolindophenol; tissue leaf; recombinant; pH 7.5, 25 °C; concentration(2,6-Dichloroindophenol) 0.00055 M, Km(NADPH) 4.4e-06 ± 1e-07 M, concentration(unknown compound) 1e-07 M, kcat/Km(NADPH) 9.9e+06 ± 1e+05 M^-1 s^-1, kcat 44 ± 1 s^-1